PRPSAP1
Organism: Homo sapiens

Complexes listed under this subunit:
PRPSAP1 x6 [PDB; PDB:2c4k]
HT_SC_Cluster363: PRPSAP2, PRPS2, PRPS1L1, PRPS1, PRPSAP1 [Compleat]